MNXR158222: Transport of HisProLys, Extracellular

Reaction: PMF [side 1] + Histidyl-Prolyl-Lysine [side 1] = PMF [side 2] + Histidyl-Prolyl-Lysine [side 2]
Mass and charge balanced. Transport between compartments.

The same reaction in each source database:
- BiGG HISPROLYSt (Transport of HisProLys, Extracellular): H+ [cytosol] + Histidyl-Prolyl-Lysine [cytosol] = H+ [extracellular] + Histidyl-Prolyl-Lysine [extracellular]
- VMH HISPROLYSt: h [extracellular] + Histidyl-Prolyl-Lysine [extracellular] => h [cytosol] + Histidyl-Prolyl-Lysine [cytosol]
